GC: pathway-derived functional interactions
Reactome functional interaction network. Organism: Homo sapiens.

- GC is acted on by [catalysis] LDLRAP1, LGMN, LRP2.
- GC is functionally linked, without direction, to [same complex, shared input] CUBN.